Acetate exchange in an organism that the file does not name
Subsystem of OptFlux repository model iAK692, a genome-scale metabolic model of an organism that the file does not name. It holds 2 reactions.

1. Acetate transport via diffusion (extracellular to periplasm) (ACtex)
   acetate [cytosol] → acetate [extra_organism]

Boundary reactions, extra_organism, leaves the system: acetate.